MNXR200075: 15-hydroxyprostaglandin dehydrogenase (NAD(+))

Reaction: NADH (MNXM10) + 15-dehydro-prostaglandin E3 (MNXM1559884) + H(+) (MNXM1) = prostaglandin E3 (MNXM740257) + NAD(+) (MNXM8)
Mass and charge balanced.
Compounds:
- NADH (MNXM10; chebi:57945), C21H27N7O14P2, charge -2, SMILES NC(=O)C1=CN([C@@H]2O[C@H](COP(=O)([O-])OP(=O)([O-])OC[C@H]3O[C@@H](N4C=NC5=C4N=CN=C5N)[C@H](O)[C@@H]3O)[C@@H](O)[C@H]2O)C=CC1
- 15-dehydro-prostaglandin E3 (MNXM1559884; metacycM:CPD-26013), C20H27O5, charge -1, SMILES CC/C=C\CC(=O)/C=C/[C@H]1[C@H](O)CC(=O)[C@@H]1C/C=C\CCCC(=O)[O-]
- H(+) (MNXM1; mnx:PROTON), H, charge 1, SMILES [H+]
- prostaglandin E3 (MNXM740257; chebi:133132), C20H29O5, charge -1, SMILES CC/C=C\C[C@H](O)/C=C/[C@H]1[C@H](O)CC(=O)[C@@H]1C/C=C\CCCC(=O)[O-]
- NAD(+) (MNXM8; chebi:57540), C21H26N7O14P2, charge -1, SMILES NC(=O)C1=CC=C[N+]([C@@H]2O[C@H](COP(=O)([O-])OP(=O)([O-])OC[C@H]3O[C@@H](N4C=NC5=C4N=CN=C5N)[C@H](O)[C@@H]3O)[C@@H](O)[C@H]2O)=C1
EC numbers: 1.1.1.141 (15-hydroxyprostaglandin dehydrogenase (NAD(+)))

The same reaction in each source database:
- MetaCyc RXN-23487: prostaglandin E3 + NAD+ => 15-dehydro-prostaglandin E3 + NADH + H+
